Kinetic measurements of one enzymatic reaction
Clostridium cochlearium: methylaspartate mutase (EC 5.4.99.1), glmE (P80077), glmS (P80078), glmE (P80077). Source: The role of the active site glutamate in the rearrangement of glutamate to 3-methylaspartate catalyzed by adenosylcobalamin-dependent glutamate mutase (PMID 11755393).
  - reverse direction; cofactor Coenzyme B12
  values for mutant Glu171Gln, 23.0 °C: Km(L-Glutamate) 0.00024 M, Km(Coenzyme B12) 2.68e-06 M, kcat(L-Glutamate) 0.11 s^-1, kcat(Coenzyme B12) 0.11 s^-1
  values for mutant Glu171Asp, 23.0 °C: Km(Coenzyme B12) 2.04e-06 M, Km(L-Glutamate) 0.00038 M, kcat(Coenzyme B12) 3.19 s^-1, kcat(L-Glutamate) 3.19 s^-1
  values for mutant Glu171Ala, 23.0 °C: Km(Coenzyme B12) 4.47e-06 M, Km(L-Glutamate) 0.00065 M, kcat(Coenzyme B12) 0.21 s^-1, kcat(L-Glutamate) 0.21 s^-1
  values for mutant Glu171Asn, 23.0 °C: Km(Coenzyme B12) 7.63e-06 M, Km(L-Glutamate) 0.00107 M, kcat(Coenzyme B12) 0.025 s^-1, kcat(L-Glutamate) 0.025 s^-1
Clostridium cochlearium: methylaspartate mutase (EC 5.4.99.1), glmE (P80077), glmS (P80078), glmE (P80077). Source: Adenosylcobalamin-dependent glutamate mutase: examination of substrate and coenzyme binding in an engineered fusion protein possessing simplified subunit structure and kinetic properties (PMID 9398218).
  - forward direction; cofactor Coenzyme B12; rate law Sequential Bi Bi; recombinant; pH 7, 22 °C; Km(L-threo-3-Methylaspartate) 0.00014 ± 2e-05 M, Km(Coenzyme B12) 3.1e-06 ± 2e-07 M, Ki(Coenzyme B12) 3.4e-07 ± 1.5e-07 M, kcat 5.8 ± 0.2 s^-1, Ki(L-threo-3-Methylaspartate) 1.5e-05 ± 1.1e-05 M, concentration(Coenzyme B12) 1.25e-06 to 1.5e-05 M, concentration(L-threo-3-Methylaspartate) 5e-05 to 0.0004 M
  - reverse direction; cofactor Methylcobalamin; rate law Competitive inhibition; recombinant; pH 7, 22 °C; Kd(Methylcobalamin) 1.9e-06 ± 2e-07 M, Ki(Methylcobalamin) 3.7e-06 ± 7e-07 M
  - forward direction; cofactor Cob(II)alamin, 5'-Deoxyadenosine; rate law Competitive inhibition; recombinant; pH 7, 22 °C; concentration(Cob(II)alamin) 1e-05 M, Ki(5'-Deoxyadenosine) 2.7e-06 ± 3e-07 M
Clostridium cochlearium: methylaspartate mutase (EC 5.4.99.1), glmE (P80077), glmS (P80078), glmS (P80078). Source: The role of the active site glutamate in the rearrangement of glutamate to 3-methylaspartate catalyzed by adenosylcobalamin-dependent glutamate mutase (PMID 11755393).
  - reverse direction; cofactor Coenzyme B12
  values for mutant Glu171Gln, 23.0 °C: Km(L-Glutamate) 0.00024 M, Km(Coenzyme B12) 2.68e-06 M, kcat(L-Glutamate) 0.11 s^-1, kcat(Coenzyme B12) 0.11 s^-1
  values for mutant Glu171Asp, 23.0 °C: Km(Coenzyme B12) 2.04e-06 M, Km(L-Glutamate) 0.00038 M, kcat(Coenzyme B12) 3.19 s^-1, kcat(L-Glutamate) 3.19 s^-1
  values for mutant Glu171Ala, 23.0 °C: Km(Coenzyme B12) 4.47e-06 M, Km(L-Glutamate) 0.00065 M, kcat(Coenzyme B12) 0.21 s^-1, kcat(L-Glutamate) 0.21 s^-1
  values for mutant Glu171Asn, 23.0 °C: Km(Coenzyme B12) 7.63e-06 M, Km(L-Glutamate) 0.00107 M, kcat(Coenzyme B12) 0.025 s^-1, kcat(L-Glutamate) 0.025 s^-1
Clostridium cochlearium: methylaspartate mutase (EC 5.4.99.1), glmE (P80077), glmS (P80078), glmS (P80078). Source: Adenosylcobalamin-dependent glutamate mutase: examination of substrate and coenzyme binding in an engineered fusion protein possessing simplified subunit structure and kinetic properties (PMID 9398218).
  - reverse direction; cofactor Coenzyme B12; rate law Random Bi Bi; recombinant; pH 7, 22 °C; Ki(L-Glutamate) 0.00049 ± 0.00018 M, concentration(Coenzyme B12) 3e-06 to 2.5e-05 M, kcat 5.8 ± 0.3 s^-1, Ki(Coenzyme B12) 4.3e-06 ± 9e-07 M, Km(Coenzyme B12) 5.5e-06 ± 7e-07 M, Km(L-Glutamate) 0.00058 ± 8e-05 M, concentration(L-Glutamate) 0 to 0.01 M
  - reverse direction; cofactor Coenzyme B12
  - reverse direction; cofactor Cob(II)alamin; rate law Competitive inhibition; recombinant; pH 7, 22 °C; Ki(Cob(II)alamin) 2.3e-06 ± 3e-07 M
  - forward direction; cofactor 5'-Deoxyadenosine; rate law Competitive inhibition; recombinant; pH 7, 22 °C; Ki(5'-Deoxyadenosine) 2.2e-06 ± 3e-07 M
Clostridium tetanomorphum: methylaspartate mutase (EC 5.4.99.1), glmS (Q05488), glmE (Q05509), glmS (Q05488). Source: Role of Arg100 in the active site of adenosylcobalamin-dependent glutamate mutase (PMID 15023074).
  - reverse direction; cofactor Coenzyme B12
  values for wildtype, 25.0 °C: Km(L-Glutamate) 0.00058 M, Km(Coenzyme B12) 5.5e-06 M, kcat(L-Glutamate) 5.8 s^-1, kcat(Coenzyme B12) 5.8 s^-1, kcat/Km(L-Glutamate) 1000 M^-1 s^-1
  values for mutant Arg100Lys, 25.0 °C: Km(Coenzyme B12) 5.3e-06 M, Km(L-Glutamate) 0.01 M, kcat(Coenzyme B12) 0.048 s^-1, kcat(L-Glutamate) 0.048 s^-1, kcat/Km(L-Glutamate) 4.8 M^-1 s^-1
  values for mutant Arg100Tyr, 25.0 °C: Km(Coenzyme B12) 3.9e-06 M, Km(L-Glutamate) 0.0076 M, kcat(Coenzyme B12) 0.018 s^-1, kcat(L-Glutamate) 0.018 s^-1, kcat/Km(L-Glutamate) 2.4 M^-1 s^-1
  values for mutant Arg100Met, 25.0 °C: Km(Coenzyme B12) 8.7e-06 M, Km(L-Glutamate) 0.013 M, kcat(Coenzyme B12) 0.021 s^-1, kcat(L-Glutamate) 0.021 s^-1, kcat/Km(L-Glutamate) 1.6 M^-1 s^-1
Clostridium tetanomorphum: methylaspartate mutase (EC 5.4.99.1), glmS (Q05488), glmE (Q05509), glmS (Q05488). Source: How enzymes control the reactivity of adenosylcobalamin: effect on coenzyme binding and catalysis of mutations in the conserved histidine-aspartate pair of glutamate mutase (PMID 9201933).
  - reverse direction; cofactor Coenzyme B12
  values for mutant H16G (subunit MutS), pH 8.0: Km(Coenzyme B12) 1.6e-05 M, Km(L-Glutamate) 0.0025 M, kcat(Coenzyme B12) 0.016 s^-1, kcat(L-Glutamate) 0.016 s^-1
  values for mutant H16Q (subunit MutS), pH 8.0: Km(L-Glutamate) 0.0043 M, Km(Coenzyme B12) 2.9e-05 M, kcat(L-Glutamate) 0.023 s^-1, kcat(Coenzyme B12) 0.023 s^-1
  values for mutant D14N (subunit MutS), pH 8.0: Km(L-Glutamate) 0.0045 M, Km(Coenzyme B12) 7.4e-06 M, kcat(L-Glutamate) 0.021 s^-1, kcat(Coenzyme B12) 0.021 s^-1
  values for mutant D14E (subunit MutS), pH 8.0: Km(Coenzyme B12) 3.4e-05 M, Km(L-Glutamate) 0.0013 M, kcat(Coenzyme B12) 0.014 s^-1, kcat(L-Glutamate) 0.014 s^-1
  values for mutant D14A (subunit MutS), pH 8.0: Km(L-Glutamate) 0.002 M, Km(Coenzyme B12) 2e-05 M, kcat(L-Glutamate) 0.043 s^-1, kcat(Coenzyme B12) 0.043 s^-1
Clostridium tetanomorphum: methylaspartate mutase (EC 5.4.99.1), glmS (Q05488), glmE (Q05509), glmE (Q05509). Source: Role of Arg100 in the active site of adenosylcobalamin-dependent glutamate mutase (PMID 15023074).
  - reverse direction; cofactor Coenzyme B12; 25 °C; kcat/Km(L-Glutamate) 1000 ± 100 M^-1 s^-1, Km(L-Glutamate) 0.00058 ± 8e-05 M, Km(Coenzyme B12) 5.5e-06 M, kcat 5.8 ± 0.3 s^-1
  - reverse direction; cofactor Coenzyme B12
Clostridium tetanomorphum: methylaspartate mutase (EC 5.4.99.1), glmS (Q05488), glmE (Q05509), glmE (Q05509). Source: How enzymes control the reactivity of adenosylcobalamin: effect on coenzyme binding and catalysis of mutations in the conserved histidine-aspartate pair of glutamate mutase (PMID 9201933).
  - reverse direction; cofactor Coenzyme B12
  values for mutant H16G (subunit MutS), pH 8.0: Km(Coenzyme B12) 1.6e-05 M, Km(L-Glutamate) 0.0025 M, kcat(Coenzyme B12) 0.016 s^-1, kcat(L-Glutamate) 0.016 s^-1
  values for mutant H16Q (subunit MutS), pH 8.0: Km(L-Glutamate) 0.0043 M, Km(Coenzyme B12) 2.9e-05 M, kcat(L-Glutamate) 0.023 s^-1, kcat(Coenzyme B12) 0.023 s^-1
  values for mutant D14N (subunit MutS), pH 8.0: Km(L-Glutamate) 0.0045 M, Km(Coenzyme B12) 7.4e-06 M, kcat(L-Glutamate) 0.021 s^-1, kcat(Coenzyme B12) 0.021 s^-1
  values for mutant D14E (subunit MutS), pH 8.0: Km(Coenzyme B12) 3.4e-05 M, Km(L-Glutamate) 0.0013 M, kcat(Coenzyme B12) 0.014 s^-1, kcat(L-Glutamate) 0.014 s^-1
  values for mutant D14A (subunit MutS), pH 8.0: Km(L-Glutamate) 0.002 M, Km(Coenzyme B12) 2e-05 M, kcat(L-Glutamate) 0.043 s^-1, kcat(Coenzyme B12) 0.043 s^-1

Reaction: L-threo-3-Methylaspartate <-> L-Glutamate (SABIO-RK)